Reaction: 22-hydroxy-(4Z,7Z,10Z,13Z,16Z,19Z)-docosahexaenoate (MNXM146346) + Flavin (MNXM729101) + H2O (WATER) = (4Z,7Z,10Z,13Z,16Z,19Z)-docosahexaenoate (MNXM7161) + Reduced flavin (MNXM728242) + O2 (MNXM735438)
Not balanced or not checked.
Compounds:
- 22-hydroxy-(4Z,7Z,10Z,13Z,16Z,19Z)-docosahexaenoate (MNXM146346; chebi:77015), C22H31O3, charge -1, SMILES O=C([O-])CC/C=C\C/C=C\C/C=C\C/C=C\C/C=C\C/C=C\CCO
- Flavin (MNXM729101; seedM:cpd11630), C12H9N4O2*, charge 0, SMILES [*]N1C2=CC(C)=C(C)C=C2N=C2C(=O)NC(=O)N=C21
- H2O (WATER; mnx:WATER), H2O, charge 0, SMILES [H]O[H]
- (4Z,7Z,10Z,13Z,16Z,19Z)-docosahexaenoate (MNXM7161; chebi:77016), C22H31O2, charge -1, SMILES CC/C=C\C/C=C\C/C=C\C/C=C\C/C=C\C/C=C\CCC(=O)[O-]
- Reduced flavin (MNXM728242; seedM:cpd21035), C12H11N4O2*, charge 0, SMILES [*]N1C2=CC(C)=C(C)C=C2NC2C(=O)NC(=O)N=C21
- O2 (MNXM735438; chebi:15379), O2, charge 0, SMILES O=O

The same reaction in each source database:
- ModelSEED: O2 + Docosahexaenoic acid + Reduced flavin = H2O + H+ + Flavin + (4Z,7Z,10Z,13Z,16Z,19Z)-22-hydroxydocosahexaenoate

Names: docosahexaenoic acid omega-hydroxylase
EC numbers: 1.14.14.79 (docosahexaenoic acid omega-hydroxylase)
Source identifiers: ModelSEED rxn46604
MetaNetX MNXR186968
